Organism: Klebsiella variicola (strain 342) (Klebsiella pneumoniae)

Sub-pathway: 7,8-dihydroneopterin triphosphate from GTP
Step 1 of 1: GTP cyclohydrolase 1, gene folE (KPK_1575), UniProt B5XP57, EC 3.5.4.16
  GTP + H2O = 7,8-dihydroneopterin 3'-triphosphate + formate + H(+) [RHEA:17473]
  Evidence for the pathway: by sequence model

Pathway: 7,8-dihydroneopterin triphosphate biosynthesis (cofactor biosynthesis) in Klebsiella variicola (strain 342) (Klebsiella pneumoniae).
